# yybP-ykoY regulon

Organism: Lactococcus lactis subsp. cremoris SK11
Source: RegPrecise 3
Regulator type: RNA regulatory element
Size: 1 genes in 1 operons
Method: comparative genomics reconstruction; positions are relative to the first gene's start codon

Regulated operons:
Operon atcL
  Element: TAAATATTCCAAAGG... at -184 (score 85)
  atcL (LACR_1501): Calcium-transporting ATPase (EC 3.6.3.8)

Regulator family: RF00080
Regulog: yybP-ykoY - Streptococcaceae
